cobyric acid synthase (cobQ, PA1277); also called cbiP

Organism: Pseudomonas aeruginosa PAO1
Location: Cytoplasmic
General function: cobalamin biosynthetic process
Specific function: catalytic activity, adenosylcobyric acid synthase (glutamine-hydrolyzing) activity